Possible Drosophila melanogaster genes, matched automatically to the figure's text: mi, imd, Tk, ec

Caption: Schematic representation of the impact of pathogenic Vibrio cholerae on metabolism, growth and immunity in the adult Drosophila midgut. For clarity, we have broken the individual responses into separate panels, although it is important to note that growth, metabolism and immunity share regulatory components in vivo. By consuming metabolites such as methionine sulfoxide (MetO) and acetate, V. cholerae affects lipid homeostasis contributing to death. At the same time, V. cholerae impairs IPC growth pathways, although it is unclear how this affects symbiont-dependent growth responses (indicated with a question mark). Finally, the host IMD pathway contributes to pathogenesis by impairing IPC growth, and possibly by affecting epithelial turnover (indicated by a question mark).
Paper: Host-Microbe-Pathogen Interactions: A Review of Vibrio cholerae Pathogenesis in Drosophila. Saeideh Davoodi, et al. Front Immunol. 2019;10:3128. PMC6993214, F2
Pathway figure: Impact of pathogenic Vibrio cholerae on metabolism, growth and immunity in the adult Drosophila midgut
